Vitamin K1 (cpd01401) in ModelSEED biochemistry

formula C31H46O2, charge 0, mass 450.0; SMILES CC1=C(C/C=C(\C)CCC[C@H](C)CCC[C@H](C)CCCC(C)C)C(=O)c2ccccc2C1=O; InChIKey MBWXNTAXLNYFJB-NKFFZRIASA-N

Synonyms: 2-Methyl-3-(3,7,11,15-tetramethyl-2-hexadecenyl)-1,4-naphthalenedione; 2-Methyl-3-[(2E)-3,7,11,15-tetramethyl-2-hexadecenyl]naphthoquinone; 2-Methyl-3-phytyl-1,4-naphthochinon; 2-Methyl-3-phytyl-1,4-naphthoquinone; 2-methyl-3-[(2E,7R,11R)-3,7,11,15-tetramethylhexadec-2-en-1-yl]naphthalene-1,4-dione; 2-methyl-3-phytyl-1,4-naphthoquinone; 3-phytylmenadione; Mephyton

KEGG C02059; MetaCyc 2-METHYL-3-PHYTYL-14-NAPHTHOQUINONE; ChEBI 18067; BiGG phllqne

Formed in:
- S-Adenosyl-L-methionine + Demethylphylloquinone <=> S-Adenosyl-homocysteine + H+ + Vitamin K1 (rxn04674, EC 2.1.1.163)
- Phytonadiol => 2 H+ + Vitamin K1 (rxn06494, EC 1.6.5.-)
- Phenylglyoxylyl-CoA + 2 Phytonadiol => H2O + Phenylacetyl-CoA + 2 Vitamin K1 (rxn35635, EC 1.17.5.1)
- H+ + Nitrate + Phytonadiol => H2O + Nitrite + Vitamin K1 (rxn37044, EC 1.7.5.1)
- Phytonadiol + 7,9,9'-tricis-Neurosporene => Vitamin K1 + 9,9'-Di-cis-zeta-carotene (rxn37053)
- Phytonadiol + 7,9,7',9'-Tetra-cis-lycopene => Vitamin K1 + 7,9,9'-tricis-Neurosporene (rxn37058)
- O2 + Methane + Phytonadiol => H2O + Methanol + Vitamin K1 (rxn37113, EC 1.14.18.3)
- 2 Phytonadiol + 7,9,7',9'-Tetra-cis-lycopene => 2 Vitamin K1 + 9,9'-Di-cis-zeta-carotene (rxn37128, EC 1.3.5.6)
- Phytol + Menadione => H2O + Vitamin K1 (rxn41265)
- Protein disulfide + Phytonadiol <=> Vitamin K1 + Protein dithiol (rxn54348)
- Phytonadiol + Protein-Ox-Disulfides <=> Vitamin K1 + Protein-Red-Disulfides (rxn59794)
Consumed in:
- H2O + Oxidized dithiothreitol + Vitamin K1 <=> Dithiothreitol + Vitamin K1 oxide (rxn02509, EC 1.1.4.1)
- O2 + Vitamin K1 + AH2 <=> H2O + Vitamin K1 oxide + A (rxn06395, EC 1.14.99.20)
- Vitamin K1 + AH2 <=> A + Phytonadiol (rxn11994, EC 1.6.5.2)
- O2 + Vitamin K1 + Donor-H2 <=> H2O + Vitamin K1 oxide + Acceptor (rxn17131, EC 1.14.99.20)
- Quinate + Vitamin K1 <=> 5-Dehydroquinate + Phytonadiol (rxn35592, EC 1.1.5.8)
- H+ + Vitamin K1 + Reduced nicotinamide riboside <=> N-Ribosylnicotinamide + Phytonadiol (rxn35608, EC 1.10.99.2)
- 2 H2S2O3 + Vitamin K1 <=> Tetrathionate + Phytonadiol (rxn35651, EC 1.8.5.2)
- H2O + D-Alanine + Vitamin K1 <=> NH3 + Pyruvate + Phytonadiol (rxn36671, EC 1.4.5.-)
- S-Dihydroorotate + Vitamin K1 <=> Orotate + Phytonadiol (rxn36696, EC 1.3.5.2)
- D-Lactate + Vitamin K1 <=> Pyruvate + Phytonadiol (rxn36705, EC 1.1.-.-)
- L-Malate + Vitamin K1 <=> Oxaloacetate + Phytonadiol (rxn36757, EC 1.1.5.4)
- NADPH + H+ + Vitamin K1 <=> NADP + Phytonadiol (rxn36783, EC 1.6.5.2)
- NADH + H+ + Vitamin K1 <=> NAD + Phytonadiol (rxn36857, EC 1.6.5.2)
- Formate + H+ + Vitamin K1 <=> CO2 + Phytonadiol (rxn37048, EC 1.1.5.6)
- Glycerol-3-phosphate + Vitamin K1 <=> Glycerone-phosphate + Phytonadiol (rxn37445, EC 1.1.5.3)
- Shikimate + Vitamin K1 <=> 3-Dehydroshikimate + Phytonadiol (rxn37547, EC 1.1.5.8)
- NADPH + O2 + H+ + Vitamin K1 => H2O + NADP + omega-Hydroxyphylloquinone (rxn40462, EC 1.14.13.194)
- 3 O2 + Vitamin K1 + 3 Reduced flavin <=> 4 H2O + 4 H+ + 3 Flavin + omega-carboxyphylloquinone (rxn44665, EC 1.14.14.78)
- Vitamin K1 + Red-Thioredoxin <=> Phytonadiol + Ox-Thioredoxin (rxn46123, EC 1.1.4.-)
- O2 + Vitamin K1 + Reduced flavin <=> H2O + H+ + Flavin + omega-Hydroxyphylloquinone (rxn47018)
- H2O + Vitamin K1 + Ox-Thioredoxin <=> Vitamin K1 oxide + Red-Thioredoxin (rxn47631, EC 1.17.4.4)
- H+ + Vitamin K1 + NADH-P-OR-NOP <=> Phytonadiol + NAD-P-OR-NOP (rxn47637)
- H2O + Vitamin K1 + Protein disulfide <=> Vitamin K1 oxide + Protein dithiol (rxn48862)
- O2 + 2 H+ + Vitamin K1 + Donor-H2 <=> H2O + Vitamin K1 oxide + Sulfur-Acceptors (rxn49090)
- O2 + Vitamin K1 + reduced [NADPH--hemoprotein reductase] <=> H2O + H+ + omega-hydroxyphylloquinone + oxidized [NADPH--hemoprotein reductase] (rxn51403)
- H2O + Vitamin K1 + Protein-Ox-Disulfides <=> Vitamin K1 oxide + Protein-Red-Disulfides (rxn60151)